FOXA1: innate immunity interactions
Curated in InnateDB. Organism: Homo sapiens.

- FOXA1 physically associates with FGFR2 gene (physical association; FGFR2 DNA). chromatin immunoprecipitation assay, epithelial cell, medullary breast carcinoma cell, PMID 24290378
- FOXA1 physically associates with GREB1 promoter (physical association; GREB1 DNA). chromatin immunoprecipitation assay, epithelial cell, medullary breast carcinoma cell, PMID 24290378
- FOXA1 physically associates with KLK3 gene (physical association; KLK3 DNA). chromatin immunoprecipitation assay, epithelial cell, prostate cancer cell line, PMID 25127374
- FOXA1 physically associates with LRIG1 gene (physical association; LRIG1 DNA). chromatin immunoprecipitation assay, epithelial cell, prostate cancer cell line, PMID 25127374
- FOXA1 physically associates with MERTK gene (physical association; MERTK DNA). chromatin immunoprecipitation assay, epithelial cell, prostate cancer cell line, PMID 25127374